Pathway: isopentenyl diphosphate biosynthesis via DXP pathway
Organism: Endomicrobium trichonymphae

Class: Isoprenoid biosynthesis

Sub-pathway: isopentenyl diphosphate from 1-deoxy-D-xylulose 5-phosphate
Step 1 of 6: 1-deoxy-D-xylulose 5-phosphate reductoisomerase, gene dxr (TGRD_409), UniProt B1H060, EC 1.1.1.267
  1-deoxy-D-xylulose 5-phosphate + NADPH + H(+) => 2-C-methyl-D-erythritol 4-phosphate + NADP(+) [RHEA:13717]
  Cofactors: Mg(2+), Mn(2+)
  Function: Catalyzes the NADPH-dependent rearrangement and reduction of 1-deoxy-D-xylulose-5-phosphate (DXP) to 2-C-methyl-D-erythritol 4-phosphate (MEP).
  Evidence for the pathway: by sequence model
Step 2 of 6: 2-C-methyl-D-erythritol 4-phosphate cytidylyltransferase, gene ispD (TGRD_694), UniProt B1GYT4, EC 2.7.7.60
  2-C-methyl-D-erythritol 4-phosphate + CTP + H(+) = 4-CDP-2-C-methyl-D-erythritol + diphosphate [RHEA:13429]
  Function: Catalyzes the formation of 4-diphosphocytidyl-2-C-methyl-D-erythritol from CTP and 2-C-methyl-D-erythritol 4-phosphate (MEP).
  Evidence for the pathway: by sequence model
Step 4 of 6: 2-C-methyl-D-erythritol 2,4-cyclodiphosphate synthase, gene ispF (TGRD_693), UniProt B1GYT3, EC 4.6.1.12
  4-CDP-2-C-methyl-D-erythritol 2-phosphate = 2-C-methyl-D-erythritol 2,4-cyclic diphosphate + CMP [RHEA:23864]
  Cofactors: a divalent metal cation
  Evidence for the pathway: by sequence model
